Data on one enzyme class from the literature (BRENDA)

Reaction and mechanism:
- ganglioside GM2 + H2O = lyso-GM2-ganglioside + octadecanoic acid (in addition to its primary deacylation function, this enzyme is able to reacylate lyso-sphingolipids under specific conditions); Pseudomonas sp. TK4 [Kuchar 2010]

Natural substrates and products:
- glycosphingolipid + H2O -> ?; Pseudomonas sp. [Frank 2011]

Substrates and products:
- assay method optimization and evaluation, overview; Shewanella algae, Shewanella algae G8 [Huang 2015]
- does not act on sphingolipids such as ceramide, Galbeta(1-1')ceramide, Glcbeta(1-1')ceramide, Galbeta(1-4)Glcbeta(1-1')ceramide; Nocardia sp. [Hirabayashi 1988]
- purified neutral glycosphingolipids and gangliosides from bovine brain tissue are treated with SCDase and derivatized by fluorocarbon-rich substituent tags. The products are recovered by FluorosTM solid phase extraction; product: the products are recovered by FluorosTM solid ohase extraction and analyzed by MALDI-QIT-TOF mass spectrometry and ESI-LIT mass spectrometry; Pseudomonas sp. TK4 [Li 2010]
- the enzyme catalyzes reversible reactions in which the amide linkage in glycosphingolipids is hydrolyzed or synthesized. PS_SCD also prefers glycosphingolipids possessing larger sugar moieties, but it does not show preference towards glycosphingolipids with charged head groups, the enzyme hydrolyzes sulfatide faster than GM1a and GM3, specificity of the hydrolytic and synthetic reactions of PS_SCD for hydrophilic head groups, overview; Pseudomonas sp. [Han 2015]
- the enzyme catalyzes reversible reactions in which the amide linkage in glycosphingolipids is hydrolyzed or synthesized. The enzyme shows high catalytic efficiency and has a very broad substrate specificity both in hydrolysis and synthesis, especially for unsaturated fatty acids and fatty acids with very short or long acyl chains. The enzyme SA_SCD hydrolyzes GM1a and GM3 fast, specificity of the hydrolytic and synthetic reactions of SA_SCD for hydrophilic head groups, overview; Shewanella algae, Shewanella algae G8 [Han 2015]
- 16-(acetylsulfanyl)hexadecanoic acid + lyso-GM1a <=> ? + H2O; Pseudomonas sp., Shewanella algae, Shewanella algae G8 [Han 2015]
- 16-[(prop-2-yn-1-yl)oxy]hexadecanoic acid + lyso-GM1a <=> ? + H2O; Pseudomonas sp., Shewanella algae, Shewanella algae G8 [Han 2015]
- 2-hydroxydodecanoic acid + lyso-GM1a <=> ? + H2O; Pseudomonas sp., Shewanella algae, Shewanella algae G8 [Han 2015]
- 2-hydroxyhexadecanoic acid + lyso-GM1a <=> ? + H2O; Pseudomonas sp., Shewanella algae, Shewanella algae G8 [Han 2015]
- arachidic acid + lyso-GM1a <=> ? + H2O; Pseudomonas sp., Shewanella algae [Han 2015]
- asialoganglioside GM1 + H2O -> fatty acid + ?; Shewanella algae, Shewanella algae G8 [Furusato 2002]
- behenic acid + lyso-GM1a <=> ? + H2O; Pseudomonas sp., Shewanella algae [Han 2015]
- caproic acid + lyso-GM1a <=> ? + H2O; Pseudomonas sp., Shewanella algae [Han 2015]
- caprylic acid + lyso-GM1a <=> ? + H2O; Pseudomonas sp., Shewanella algae [Han 2015]
- D-galactosylceramide-3-O-sulfate + H2O -> ?; Pseudomonas sp. [Ito 1995]
- decanoic acid + lyso-GM1a <=> ? + H2O; Pseudomonas sp., Shewanella algae [Han 2015]
- docosahexaenoic acid + lyso-GM1a <=> ? + H2O; Pseudomonas sp., Shewanella algae [Han 2015]
- eicosapentaenoic acid + lyso-GM1a <=> ? + H2O; Pseudomonas sp., Shewanella algae [Han 2015]
- galacosylceramide + H2O -> ?; Pseudomonas sp. [Ito 1995]
- galactosylceramide + H2O -> ?; Shewanella algae [Huang 2015]
- ganglioside asialo-GM1 + H2O -> ?; Nocardia sp., Pseudomonas sp. [Hirabayashi 1988, Ito 1995]
- ganglioside asialo-GM2 + H2O -> ?; Nocardia sp. [Hirabayashi 1988]
- ganglioside Gb3-ceramide + H2O -> ?; Nocardia sp. [Hirabayashi 1988]
- ganglioside GD1a + H2O -> fatty acid + lyso-GD1a-ganglioside; Nocardia sp., Pseudomonas sp. [Hirabayashi 1988, Ito 1995]
- ganglioside GD1b + H2O -> fatty acid + ?; Shewanella algae, Shewanella algae G8 [Furusato 2002]
- ganglioside GM1 + H2O -> ?; Shewanella algae, Shewanella algae G8 [Huang 2015]
- ganglioside GM1 + H2O -> octadecanoic acid + lyso-GM1-ganglioside; Nocardia sp., Pseudomonas sp. [Hirabayashi 1988, Ito 1995]
- ganglioside GM1a + H2O -> fatty acid + ?; Shewanella algae, Shewanella algae G8 [Furusato 2002]
- ganglioside GM2 + H2O -> fatty acid + lyso-GM2-ganglioside; Nocardia sp., Pseudomonas sp. [Hirabayashi 1988, Ito 1995]
- ganglioside GM3 + H2O -> ?; Shewanella algae, Shewanella algae G8 [Huang 2015]
- ganglioside GM3 + H2O -> fatty acid + ?; Shewanella algae, Shewanella algae G8 [Furusato 2002]
- ganglioside GM3 + H2O -> fatty acid + lyso-GM3-ganglioside; Nocardia sp., Pseudomonas sp. [Hirabayashi 1988, Ito 1995]
- ganglioside GQ1b + H2O -> ?; Pseudomonas sp. [Ito 1995]
- ganglioside GT1b + H2O -> fatty acid + ?; Shewanella algae, Shewanella algae G8 [Furusato 2002]
- gangliotetraosylceramide + H2O -> glucosylceramide (immobilised enzyme, pH 5, 37°C. The rate of hydrolysis of the substrate by the immobilised enzyme is 62% after 20 h as compared to 48% with the soluble enzyme under the same reaction conditions; product: using the soluble form of the SCDase C17:0 glucosylceramide is prepared in bulk solution. Mass spectra reveal a considerable amount of contaminants in the final product. The contaminants are identified as glucosylceramide isoforms with C16:0 and C18:0 fatty acids. The total yield of glucosylceramide is 99%. Products are analyzed by HPTLC); Pseudomonas sp. TK4 [Kuchar 2010]
- globotetraosylceramide + H2O -> ?; Pseudomonas sp. [Ito 1995]
- glucosylceramide + H2O -> ?; Pseudomonas sp., Shewanella algae, Shewanella algae G8 [Ito 1995, Huang 2015]
- GM1a + H2O <=> stearic acid + lyso-GM1a; Pseudomonas sp., Shewanella algae [Han 2015]
- GM3 + H2O <=> stearic acid + lyso-GM3; Pseudomonas sp., Shewanella algae [Han 2015]
- hexadecanedioic acid + lyso-GM1a <=> ? + H2O; Pseudomonas sp., Shewanella algae [Han 2015]
- hexadecanedioic acid methyl ester + lyso-GM1a <=> ? + H2O; Pseudomonas sp., Shewanella algae [Han 2015]
- lactosylceramide + H2O -> ?; Pseudomonas sp. [Ito 1995]
- lauric acid + lyso-GM1a <=> ? + H2O; Pseudomonas sp., Shewanella algae [Han 2015]
- lignoceric acid + lyso-GM1a <=> ? + H2O; Pseudomonas sp., Shewanella algae [Han 2015]
- myristic acid + lyso-GM1a <=> ? + H2O; Pseudomonas sp., Shewanella algae [Han 2015]
- oleic acid + lyso-GM1a <=> ? + H2O; Pseudomonas sp., Shewanella algae [Han 2015]
- omega-azido palmitic acid + lyso-GM1a <=> ? + H2O; Pseudomonas sp., Shewanella algae [Han 2015]
- omega-bromo-palmitic acid + lyso-GM1a <=> ? + H2O; Pseudomonas sp., Shewanella algae [Han 2015]
- omega-hydroxypalmitic acid + lyso-GM1a <=> ? + H2O; Pseudomonas sp., Shewanella algae [Han 2015]
- palmitic acid + lyso-GM1a <=> ? + H2O; Pseudomonas sp., Shewanella algae [Han 2015]
- sphingomyelin + H2O -> ?; Pseudomonas sp., Shewanella algae, Shewanella algae G8 [Ito 1995, Huang 2015]

Metals and ions:
- poor effect by EDTA; Shewanella algae [Han 2015]
- Ba2+ (10 mM, slight activation); Nocardia sp. [Hirabayashi 1988]
- Ca2+ (activation); Shewanella algae [Furusato 2002]
- Ca2+ (promotes the hydrolytic activity but inhibits the synthetic activity of the enzyme); Shewanella algae [Han 2015]
- Ca2+ (required, activtes. GM1 hydrolysis increases with increasing Ca 2+ concentration, compared with 40.7% yield in the absence of Ca2+, the addition of 100 mM Ca2+ enhances the yield to 81.6%. Best at 50-100 mM); Shewanella algae [Huang 2015]
- Co2+ (activates, but slightly less effectve compared to Ca2+, at 100 mM); Shewanella algae [Huang 2015]
- Co2+ (promotes the hydrolytic activity but inhibits the synthetic activity of the enzyme); Shewanella algae [Han 2015]
- Fe2+ (promotes the hydrolytic activity but inhibits the synthetic activity of the enzyme); Shewanella algae [Han 2015]
- Mg2+ (10 mM, slight activation); Nocardia sp. [Hirabayashi 1988]
- Mg2+ (activates, but less effectve compared to Ca2+, at 100 mM); Shewanella algae [Huang 2015]
- Mg2+ (activation); Shewanella algae [Furusato 2002]
- Mg2+ (promotes the hydrolytic activity but inhibits the synthetic activity of the enzyme); Shewanella algae [Han 2015]
- Mn2+ (activates similar to Ca2+, at 100 mM); Shewanella algae [Huang 2015]
- Mn2+ (activation); Shewanella algae [Furusato 2002]
- Mn2+ (promotes the hydrolytic activity but inhibits the synthetic activity of the enzyme); Shewanella algae [Han 2015]
- Ni2+ (promotes the hydrolytic activity but inhibits the synthetic activity of the enzyme); Shewanella algae [Han 2015]

Activators (+):
- sodium cholate (activates at 0.07-0.7% w/v, loss of about 75% activation potency in absence of Ca2+); Shewanella algae [Huang 2015]
- sodium taurodeoxycholate (1.0 mg/ml, slight activation); Nocardia sp. [Hirabayashi 1988]
- taurodeoxycholate (may substitute for Triton X-100 at 0.5%); Shewanella algae [Furusato 2002]
- taurodeoxycholate hydrate (TDC, activates at 0.07-0.7% w/v, TDC-based enhancement of hydrolysis requires the presence of Ca2+. In the absence of Ca2+, GM1 hydrolysis is only 2.9%, 14fold lower than the same case of Triton X-100); Shewanella algae [Huang 2015]
- Triton X-100 (activates at 0.07-0.7% w/v, loss of about 50% activation potency in absence of Ca2+); Shewanella algae [Huang 2015]
- Triton X-100 (activates the hydrolytic reaction, best at 0.5% w/v, but inhibits the synthetic reaction); Shewanella algae [Han 2015]
- Triton X-100 (required, 0.1%); Shewanella algae [Furusato 2002]
- Tween 80 (activates 0.07-0.7% w/v, loss of about 65% activation potency in absence of Ca2+); Shewanella algae [Huang 2015]

Inhibitors (-):
- Ca2+ (promotes the hydrolytic activity but inhibits the synthetic activity of the enzyme); Shewanella algae [Han 2015]
- Co2+ (promotes the hydrolytic activity but inhibits the synthetic activity of the enzyme); Shewanella algae [Han 2015]
- Cu2+ (10 mM, strong); Nocardia sp. [Hirabayashi 1988]
- Cu2+ (2 mM); Pseudomonas sp. [Ito 1995]
- Cu2+ (inhibits the hydrolytic activity and the synthetic activity of the enzyme); Shewanella algae [Han 2015]
- deoxycholic acid (complete inhibition of the hydrolytic and synthetic activity); Shewanella algae [Han 2015]
- dimethoxyethane (addition of 5% of DME strongly promoted the activity, further increasing the DME concentrations progressively inhibited synthetic activity); Shewanella algae [Han 2015]
- DMSO (low concentrations of DMSO, up to a maximum at 10%, enhance synthetic activity, while higher concentrations inhibit); Shewanella algae [Han 2015]
- EDTA (10 mM, 30% inhibition); Nocardia sp. [Hirabayashi 1988]
- EDTA (5 mM, strong); Shewanella algae [Furusato 2002]
- EDTA (no inhibition); Pseudomonas sp. [Ito 1995]
- Fe2+ (promotes the hydrolytic activity but inhibits the synthetic activity of the enzyme); Shewanella algae [Han 2015]
- Hg2+ (10 mM, strong); Nocardia sp. [Hirabayashi 1988]
- Hg2+ (2 mM); Pseudomonas sp. [Ito 1995]
- Mg2+ (promotes the hydrolytic activity but inhibits the synthetic activity of the enzyme); Shewanella algae [Han 2015]
- Mn2+ (10 mM, strong); Nocardia sp. [Hirabayashi 1988]
- Mn2+ (no inhibition); Pseudomonas sp. [Ito 1995]
- Mn2+ (promotes the hydrolytic activity but inhibits the synthetic activity of the enzyme); Shewanella algae [Han 2015]
- Ni2+ (promotes the hydrolytic activity but inhibits the synthetic activity of the enzyme); Shewanella algae [Han 2015]
- Sn2+ (10 mM, strong); Nocardia sp. [Hirabayashi 1988]
- taurodeoxycholate (complete inhibition of the hydrolytic and synthetic activity); Shewanella algae [Han 2015]
- Triton X-100 (activates the hydrolytic reaction, best at 0.5% w/v, but inhibits the synthetic reaction); Shewanella algae [Han 2015]
- Zn2+ (10 mM, strong); Nocardia sp. [Hirabayashi 1988]
- Zn2+ (2 mM); Pseudomonas sp. [Ito 1995]
- Zn2+ (inhibits the hydrolytic activity and the synthetic activity of the enzyme); Shewanella algae [Han 2015]

Specific activity:
- 30.4 µmol/min/mg (pH 6.0, 37°C); Shewanella algae [Furusato 2002]

Function:
- development of a facile method for controlling the reaction equilibrium of sphingolipid ceramide N-deacylase for lyso-glycosphingolipid production; Shewanella algae [Huang 2015]

Localisation:
- membrane (tightly bound to); Nocardia sp. [Hirabayashi 1988]

Source tissue:
- commercial preparation; Pseudomonas sp. TK4, Pseudomonas sp. [Li 2010, Kuchar 2010, Han 2015]

Post-translational modification:
- proteolytic modification (C-terminal processing of enzyme is necessary for full activity); Shewanella algae [Furusato 2002]

Subunits:
- x * 52000, SDS-PAGE; Pseudomonas sp. [Ito 1995]
- monomer (1 * 109800, deduced from gene sequence, 1 * 75000, SDS-PAGE); Shewanella algae [Furusato 2002]

Molecular weight:
- 109800 Da (1 * 109800, deduced from gene sequence, 1 * 75000, SDS-PAGE); Shewanella algae [Furusato 2002]
- 52000 Da (x * 52000, SDS-PAGE); Pseudomonas sp. [Ito 1995]
- 75000 Da (1 * 109800, deduced from gene sequence, 1 * 75000, SDS-PAGE); Shewanella algae [Furusato 2002]

pH optimum:
- 5 (assay at); Pseudomonas sp. TK4 [Kuchar 2010]
- 5-6; Pseudomonas sp. [Ito 1995]
- 5.8; Nocardia sp. [Hirabayashi 1988]
- 5.8 (assay at); Shewanella algae [Huang 2015]
- 6 (assay at, forward direction); Pseudomonas sp. [Han 2015]
- 6 (hydrolytic activity optimum); Shewanella algae [Han 2015]
- 7.5 (assay at, reverse direction); Pseudomonas sp. [Han 2015]
- 7.5 (synthetic activity optimum); Shewanella algae [Han 2015]

pH range:
- 5-9 (activity range, hydrolysis); Shewanella algae [Han 2015]
- 5.5-10 (activity range, synthesis); Shewanella algae [Han 2015]
- 5.5-6.5; Shewanella algae [Furusato 2002]

Temperature optimum:
- 37 °C (assay at); Pseudomonas sp. TK4, Pseudomonas sp., Shewanella algae [Kuchar 2010, Han 2015, Huang 2015]

pH stability:
- 4-9 (stable); Pseudomonas sp. [Ito 1995]
- 7.2 (45°C, 30 min, stable); Nocardia sp. [Hirabayashi 1988]

Thermal stability:
- 45 °C (pH 7.2, 30 min, stable); Nocardia sp. [Hirabayashi 1988]
- 55 °C (pH 7.2, 30 min, 50% loss of activity); Nocardia sp. [Hirabayashi 1988]
- 60 °C (30 min, 20% loss of activity); Pseudomonas sp. [Ito 1995]

Stability:
- SCDase immobilised on magnetic macroporous cellulose maintains its activity without loss after 15 uses; Pseudomonas sp. TK4 [Kuchar 2010]

Storage:
- -85°C, 2 months, stable; Pseudomonas sp. [Ito 1995]
- 4°C, 50 mM phosphate buffer, pH 7, 0.1% Triton X-100, long-term stability is achieved by immobilisation on magnetic macroporous cellulose. The enzyme retains the same activity after 1.5 years in storage buffer; Pseudomonas sp. TK4 [Kuchar 2010]

Cloning:
- recombinant expression of His-tagged enzyme in Escherichia coli strain BL21(DE3); Shewanella algae [Huang 2015]
- the gene encoding the mature SA_SCD protein, which lacks its 38-residue N-terminal secretion signal sequence and from which the 277-residue C-terminal sequence is deleted, is codon-optimized and expressed in Escherichia coli strain BL21 (DE3) pLysS as Histagged enzyme; Shewanella algae [Han 2015]

Purification:
- recombinant His-tagged enzyme in Escherichia coli strain BL21(DE3) by nickel affinity chromatography; Shewanella algae [Huang 2015]
- recombinant His-tagged enzyme, lacking the secretion signal, from Escherichia coli strain BL21 (DE3) pLysS by nickel affinity chromatography; Shewanella algae [Han 2015]

Application:
- analysis (the enzyme is immobilised on magnetic macroporous cellulose and is used to semisynthesise C17:0 glucosylceramide and C17:0 sulfatide, which are required as internal standards for quantification of the corresponding glycosphingolipids by tandem mass spectrometry); Pseudomonas sp. TK4 [Kuchar 2010]
- synthesis (a method for generation of novel fluorocarbon derivatives of glycosphingolipids has been developed. SCDase is used to remove the fatty acid from the ceramide moiety, after which a fluorocarbon-rich substituent is incorporated at the free amine of the sphingoid); Pseudomonas sp. TK4 [Li 2010]
- synthesis (sphingolipid ceramide N-deacylase is used for lyso-glycosphingolipid production. Application to large-scale preparation of gamglioside lyso-GM1, overview); Shewanella algae [Huang 2015]
- synthesis (the enzyme can serve as a biocatalyst in the enzymatic synthesis of glycosphingolipids since it catalyzes the reversible hydrolysis/synthesis of the amide linkage between the fatty acid and the sphingosine base in the ceramide moiety of glycosphingolipids); Pseudomonas sp., Shewanella algae [Han 2015]
- synthesis (the enzyme is immobilised on magnetic macroporous cellulose and is used to semisynthesise C17:0 glucosylceramide and C17:0 sulfatide, which are required as internal standards for quantification of the corresponding glycosphingolipids by tandem mass spectrometry. A high rate of conversion is achieved for both lipids, 80% for C17:0 sulfatide and 90% for C17:0 glucosylceramide. In contrast to synthesis with a soluble form of the enzyme, use of immobilised SCDase significantly reduces the contamination of the sphingolipid products with other isoforms, so further purification is not necessary); Pseudomonas sp. TK4 [Kuchar 2010]

Enzyme: EC 3.5.1.69: glycosphingolipid deacylase.
Protein:
- Nocardia sp., Pseudomonas sp. [Hirabayashi 1988, Ito 1995, Frank 2011, Han 2015]
- commercial preparation; Pseudomonas sp. TK4 [Li 2010, Kuchar 2010]
- Q8RTY6; Shewanella algae, Shewanella algae G8 [Furusato 2002, Han 2015, Huang 2015]
Names used:
- PS_SCD; Pseudomonas sp. [Han 2015]
- SA_SCD; Shewanella algae [Han 2015, Huang 2015]
- SCDase; Pseudomonas sp. TK4, Pseudomonas sp., Shewanella algae [Li 2010, Kuchar 2010, Frank 2011, Han 2015]
- sphingolipid ceramide N-acylase; Pseudomonas sp. TK4 [Kuchar 2010]
- sphingolipid ceramide N-deacylase; Pseudomonas sp. TK4, Pseudomonas sp., Shewanella algae [Li 2010, Frank 2011, Han 2015, Huang 2015]

References:
[Hirabayashi 1988] Hirabayashi, Y.; Kimura, M.; Matsumoto, M.; Yamamoto, K.; Kadowaki, S.; Tochikura, T. A novel glycosphingolipid hydrolyzing enzyme, glycosphingolipid ceramide deacylase, which cleaves the linkage between the fatty acid and sphingosine base in glycosphingolipids (1988), J. Biochem., 103, 1-4.
[Ito 1995] Ito, M.; Kurita, T.; Kita, K. A novel enzyme that cleaves the N-acyl linkage of ceramides in various glycospingolipids as well as sphingomyelin to produce their lyso forms (1995), J. Biol. Chem., 41, 24370-24374.
[Furusato 2002] Furusato, M.; Sueyoshi, N.; Mitsutake, S.; Sakaguchi, K.; Kita, K.; Okino, N.; Ichinose, S.; Omori, A.; Ito, M. Molecular cloning and characterization of sphingolipid ceramide N-deacylase from a marine bacterium, Shewanella alga G8 (2002), J. Biol. Chem., 277, 17300-17307.
[Li 2010] Li, Y.; Arigi, E.; Eichert, H.; Levery, S. Mass spectrometry of fluorocarbon-labeled glycosphingolipids (2010), J. Mass Spectrom., 45, 504-519.
[Kuchar 2010] Kuchar, L.; Rotkova, J.; Asfaw, B.; Lenfeld, J.; Horak, D.; Korecka, L.; Bilkova, Z.; Ledvinova, J. Semisynthesis of C17:0 isoforms of sulphatide and glucosylceramide using immobilised sphingolipid ceramide N-deacylase for application in analytical mass spectrometry (2010), Rapid Commun. Mass Spectrom., 24, 2393-2399.
[Frank 2011] Frank, S.; Geyer, H.; Geyer, R. Microscale analysis of glycosphingolipids from Schistosoma mansoni cercariae (2011), J. Carbohydr. Chem., 30, 233-248.
[Han 2015] Han, Y.B.; Wu, L.; Rich, J.R.; Huang, F.T.; Withers, S.G.; Feng, Y.; Yang, G.Y. Comprehensive characterization of sphingolipid ceramide N-deacylase for the synthesis and fatty acid remodeling of glycosphingolipids (2015), Appl. Microbiol. Biotechnol., 99, 6715-6726.
[Huang 2015] Huang, F.T.; Han, Y.B.; Feng, Y.; Yang, G.Y. A facile method for controlling the reaction equilibrium of sphingolipid ceramide N-deacylase for lyso-glycosphingolipid production (2015), J. Lipid Res., 56, 1836-1842 .